Pathway: pentose phosphate pathway
Organism: Salmonella paratyphi B (strain ATCC BAA-1250 / SPB7)

Class: Carbohydrate degradation

Sub-pathway: D-ribose 5-phosphate from D-ribulose 5-phosphate (non-oxidative stage)
Step 1 of 1: Ribose-5-phosphate isomerase A, gene rpiA (SPAB_03818), UniProt A9N3P6, EC 5.3.1.6
  aldehydo-D-ribose 5-phosphate = D-ribulose 5-phosphate [RHEA:14657]
  Function: Catalyzes the reversible conversion of ribose-5-phosphate to ribulose 5-phosphate.
  Evidence for the pathway: by sequence model

Sub-pathway: D-ribulose 5-phosphate from D-glucose 6-phosphate (oxidative stage)
Step 2 of 3: 6-phosphogluconolactonase, gene pgl (SPAB_02735), UniProt A9MTJ8, EC 3.1.1.31
  6-phospho-D-glucono-1,5-lactone + H2O = 6-phospho-D-gluconate + H(+) [RHEA:12556]
  Function: Catalyzes the hydrolysis of 6-phosphogluconolactone to 6-phosphogluconate.
  Evidence for the pathway: by sequence model
